pathway: Selenocompound metabolism

ModelSEED model template for fungi. Each reaction is followed by the functional roles that bring it into a model.

H2O + ATP + Selenide <=> Phosphate + AMP + 2 H+ + Selenophosphate (rxn02569; conditional)
  requires: Selenide,water dikinase (EC 2.7.9.3)
H2O + Selenomethionine <=> NH3 + 2-Oxobutyrate + Methaneselenol (rxn03263; conditional)
S-Adenosyl-L-methionine + Selenomethionine <=> S-Adenosyl-homocysteine + Se-Methylselenomethionine (rxn03265; conditional)
ATP + H+ + Selenate <=> PPi + Adenylylselenate (rxn03373; conditional)
Selenocysteine + O-Succinylhomoserine <=> Succinate + H+ + Selenocystathionine (rxn03383; conditional)
H2O + Selenocystathionine <=> NH3 + Pyruvate + Selenohomocysteine (rxn03379; conditional)
Selenocysteine + O-Phosphorylhomoserine <=> Phosphate + Selenocystathionine (rxn06820; conditional)
Selenophosphate + L-Seryl-tRNA(Sec) <=> Phosphate + L-Selenocysteinyl-tRNA(Sec) (rxn09244; conditional)
S-Adenosyl-L-methionine + Selenocysteine <=> S-Adenosyl-homocysteine + H+ + Se-Methylselenocysteine (rxn11633; conditional)
  requires: thiol S-methyltransferase (EC 2.1.1.9)